TGF-beta-1-TGFR complex
Organism: Mus musculus
Complex Portal accession: CPX-823
Also called: TGF-beta-1 signaling complex
Assembly: Heterohexamer

Cytokine-receptor complex that plays an important role in embryogenesis, tissue development, cell proliferation, differentiation and maturation, immune regulation and carcinogenesis. Binding of Tgfb1 (CPX-821) to its receptor subunits results in the phosphorylation of Tgfbr1 on Thr-185 and Thr-186 by the constitutively active Tgfbr2. Activated Tgfbr1 phosphorylates Smad2 (Q62432) which dissociates from the receptor and activates the canonical SMAD-dependent TGF-beta signaling cascade.

Properties: Complex assembly is sequential and cooperative, starting with TGFB1:TGFR2 followed by addition of TGFR1. TGFR2 binds with high affinity and is responsible for cooperative recruitment and transphosphorylation of its low-affinity TGFR1 partner.

Gene Ontology: protein serine/threonine kinase activity (GO:0004674); plasma membrane (GO:0005886); ATP binding (GO:0005524); transforming growth factor beta receptor signaling pathway (GO:0007179); transforming growth factor beta1-type II receptor-type I receptor complex (GO:0070021); SMAD binding (GO:0046332); transforming growth factor beta receptor activity, type I (GO:0005025)

Components:
- Tgfb1 processed chain (Transforming growth factor beta-1 proprotein, UniProt P04202-PRO_0000033767), 2 copies
- Tgfbr2 (TGF-beta receptor type-2, UniProt Q62312), 2 copies
- Tgfbr1 (TGF-beta receptor type-1, UniProt Q64729), 2 copies

Rhea reactions: RHEA:44880, RHEA:18673
Evidence: biological system reconstruction evidence based on orthology evidence used in manual assertion (ECO:0005544)
References: PMID 20207738, PMID 22943793, PMID 9389648